LACS4, long chain acyl-CoA synthetase 4 (Arabidopsis thaliana)
============================================================

Lipid-related gene in the LIPID MAPS Proteome Database (LMP010564). Gene ID 828484. UniProt Q9T0A0.

Synonyms: long-chain acyl-CoA synthetase 4; T32A16.20; T32A16_20
EC Number: 6.2.1.3
Catalytic Activity: ATP + a long-chain fatty acid + CoA = AMP + diphosphate + an acyl-CoA. {ECO:0000269 PubMed:12177484}.
Cofactor: Name=Mg(2+); Xref=ChEBI:CHEBI:18420; Evidence={ECO:0000250};
Function: Activation of long-chain fatty acids for both synthesis of cellular lipids, and degradation via beta-oxidation. Preferentially uses palmitate, palmitoleate, oleate and linoleate.
Pathway: Lipid metabolism; fatty acid metabolism.
Similarity: Belongs to the ATP-dependent AMP-binding enzyme family. {ECO:0000305}.
KEGG pathways: Fatty acid biosynthesis; Fatty acid degradation; Peroxisome
GO function: ATP binding (IEA); long-chain fatty acid-CoA ligase activity (IDA)
GO process: fatty acid metabolic process (TAS)
GO component: Golgi apparatus (IDA); plasma membrane (IDA)
Domains: AMP-binding, conserved site; AMP-dependent synthetase/ligase